Reaction: GMP + H(+) + dehydro coenzyme F420-0 = 7,8-didemethyl-8-hydroxy-5-deazariboflavin + enolpyruvoyl-2-diphospho-5'-guanosine
Mass and charge balanced.

The same reaction in each source database:
- MetaCyc: enolpyruvoyl-2-diphospho-5'-guanosine + 7,8-didemethyl-8-hydroxy-5-deazariboflavin => dehydro factor 420-0 + GMP + H+
- Rhea: enolpyruvoyl-2-diphospho-5'-guanosine + 7,8-didemethyl-8-hydroxy-5-deazariboflavin = dehydro coenzyme F420-0 + GMP + H(+)

Names: 2-phospho-L-lactate transferase
EC numbers: 2.7.8.28 (2-phospho-L-lactate transferase)
Source identifiers: MetaCyc RXN-8078, Rhea 27510
MetaNetX MNXR145462
